# alcohol dehydrogenase (adhA, PA5427)

Organism: Pseudomonas aeruginosa PAO1
Location: Outer Membrane Vesicle
General function: generation of precursor metabolites and energy, gluconeogenesis, glycolytic process, tyrosine metabolic process, fatty acid metabolic process, carbon utilization, cellular catabolic process, glycerolipid metabolic process, oxidation-reduction process
Specific function: glucose-6-phosphate dehydrogenase activity, oxidoreductase activity, zinc ion binding

## Reactions
Secondary-Alcohols + NAD+ => LONG-CHAIN-KETONE + NADH + Hydrogen ion
Primary-Alcohols => Aldehydes
Ethanol + Ubiquinones => Acetaldehyde + Ubiquinols

## Gene Ontology
Function: glucose-6-phosphate dehydrogenase activity; oxidoreductase activity; zinc ion binding
Process: generation of precursor metabolites and energy; gluconeogenesis; glycolytic process; tyrosine metabolic process; fatty acid metabolic process; carbon utilization; cellular catabolic process; glycerolipid metabolic process; oxidation-reduction process